Regulated operon: braB
Species: Bacillus subtilis 168
Database: DBTBS 4.1

Genes
Genes Synonyms Direction Genome position Function COG ID
braB
+ 3028297..3029634 COG1114E

Operon evidence: Genome analysis; upstream and downstream gene are on the opposite strand
Reference: Lapidus A, et al. (1997), Genbank AF008220

Promoters

No Data

Terminator

Terminator sequence Absolute position Position from stop codon Free energy [kcal/mol] Downstream of
CAGAACGCCTGCGTTATTGCGCAGGCGTTTTGTAATAAAAAA
     >>>>>>>>>    <<<<<<<<<
3029645..3029666
11..32
-18.7
braB
